Reaction class: C1b-C2a:C1z-*:C5a-C2c; C1z-C2y:C1b-*:C2x+C2x+C6a-C2x+C2x+C6a; C2x-C1y:*-O2a:C1y+C2x-C1y+C2x; C5a-C2c:*-*:C1b+C6a+O5a-C2a+C6a+O2a; O5a-O2a:*-C1y:C5a-C2c
KEGG reaction class RC03116 (atom-type changes at the reaction centre, the different atoms and the matched atoms)

## Substrate-product pairs
* Chorismate / Prephenate

## Reactions
* Chorismate <=> Prephenate (R01715)

## Pathways
* Phenylalanine, tyrosine and tryptophan biosynthesis (rn00400)
* Metabolic pathways (rn01100)
* Biosynthesis of secondary metabolites (rn01110)
* Biosynthesis of amino acids (rn01230)

## Orthologs
* chorismate mutase [EC:5.4.99.5] (K01850)
* chorismate mutase [EC:5.4.99.5] (K04092)
* chorismate mutase [EC:5.4.99.5] (K04093)
* chorismate mutase [EC:5.4.99.5] (K04516)
* chorismate mutase [EC:5.4.99.5] (K06208)
* chorismate mutase [EC:5.4.99.5] (K06209)
* 3-deoxy-7-phosphoheptulonate synthase / chorismate mutase [EC:2.5.1.54 5.4.99.5] (K13853)
* chorismate mutase / prephenate dehydratase [EC:5.4.99.5 4.2.1.51] (K14170)
* chorismate mutase / prephenate dehydrogenase [EC:5.4.99.5 1.3.1.12] (K14187)
